RutR - Pseudomonadaceae
Pseudomonadaceae, RegPrecise 3

Biological process: Pyrimidine utilization
Effector: Uracil
Regulator family: TetR
Regulator type: Transcription factor
Regulation mode: repressor
Genomes: Pseudomonas putida KT2440 (7 genes); Pseudomonas aeruginosa PAO1 (12 genes); Pseudomonas fluorescens Pf-5 (13 genes); Pseudomonas syringae pv. tomato str. DC3000 (12 genes); Pseudomonas stutzeri A1501 (4 genes); Pseudomonas entomophila L48 (8 genes); Pseudomonas mendocina ymp (12 genes)
Most common sites: TACTGACCGCTCAGTCAATG, AGCTGACCAAACAGGCAGGT, AACTGACCAGTCGGGCAGGT, TCCTGACCTCCTGGCCAGGT, GCCTGACCGCTCGGACAGGT, AGCTGATCACCTGGACAGCT

Regulated gene orthologs, most conserved first:
- tsx (Nucleoside-binding outer membrane protein): 7 of 7 genomes (PP4293, PA0165, PFL_4372, PSPTO3671, PST_2862, PSEEN1679, Pmen_2763)
- COG0726 (putative polysaccharide deacetylase family protein): 6 of 7 genomes (PP4286, PA1517, PFL_4366, PSPTO3666, PSEEN1685, Pmen_2758)
- pucL (Uricase (EC 1.7.3.3)): 6 of 7 genomes (PP4287, PA1516, PFL_4367, PSPTO3667, PSEEN1684, Pmen_2759)
- allA (Ureidoglycolate hydrolase (EC 3.5.3.19)): 6 of 7 genomes (PP4288, PA1514, PFL_4369, PSPTO3669, PSEEN1683, Pmen_2760)
- COG3748 (hypothetical protein, COG3748): 6 of 7 genomes (PP4289, PA1513, PFL_4370, PSPTO3670, PSEEN1682, Pmen_2761)
- pbuT2 (Xanthine/uracil permease): 4 of 7 genomes (PP4290, PFL_4371, PSEEN1681, Pmen_2762)
- pbuT (Xanthine/uracil permease): 4 of 7 genomes (PA0166, PFL_0731, PSPTO0772, Pmen_3698)
- rutR (Transcriptional regulator RutR of pyrimidine catabolism, TetR family): 4 of 7 genomes (PA0167, PFL_0730, PSPTO0771, Pmen_3699)
- COG1739 (hypothetical protein, COG1739): 4 of 7 genomes (PA0168, PFL_0729, PSPTO0770, Pmen_3700)
- allC (Allantoicase (EC 3.5.3.4)): 3 of 7 genomes (PA1515, PFL_4368, PSPTO3668)
- ppuA (Predicted ABC transporter, ATP-binding protein): 3 of 7 genomes (PA0136, PFL_0728, PSPTO0769)
- ppuC (Predicted ABC transporter, permease protein): 3 of 7 genomes (PA0137, PFL_0727, PSPTO0768)
- ppuD (Predicted ABC transporter, inner membrane protein precursor): 3 of 7 genomes (PA0138, PFL_0726, PSPTO0767)
- pbuT3 (Xanthine/uracil permease): 3 of 7 genomes (PST_3090, PSEEN1759, Pmen_2756)
- tsx2 (Nucleoside-binding outer membrane protein): 2 of 7 genomes (PP4291, PSEEN1680)
- upp (Uracil phosphoribosyltransferase (EC 2.4.2.9)): 1 of 7 genomes (PST_3175)
- uraA (Uracil permease): 1 of 7 genomes (PST_3176)
- tsx3 (Nucleoside-binding outer membrane protein): 1 of 7 genomes (Pmen_3697)
- pbuT4 (Xanthine/uracil permease): 1 of 7 genomes (Pmen_4444)
